astaxanthine
Homo sapiens, Comparative Toxicogenomics Database, MeSH C005948

Astaxanthine results in increased expression of mRNA:
- GSTM2, HMOX1, NFE2L2, NQO1 (PMID 24157545)

Interactions in context:
- astaxanthine inhibits the reaction [bisphenol A results in increased expression of ATG12 mRNA] (PMID 34439521)
- astaxanthine inhibits the reaction [bisphenol A results in increased expression of ATG14 mRNA] (PMID 34439521)
- astaxanthine inhibits the reaction [Hydrogen Peroxide results in increased expression of BAX mRNA] (PMID 33212048)
- astaxanthine inhibits the reaction [bisphenol A results in increased expression of BECN1 mRNA] (PMID 34439521)
- astaxanthine inhibits the reaction [bisphenol A results in increased expression of BECN1 protein] (PMID 34439521)
- astaxanthine inhibits the reaction [Hydrogen Peroxide results in increased expression of CASP3 mRNA] (PMID 33212048)
- astaxanthine inhibits the reaction [erastin results in decreased expression of GPX4 protein] (PMID 37648051)
- [astaxanthine co-treated with Docosahexaenoic Acids] results in increased expression of GSTM2 mRNA (PMID 24157545)
- [astaxanthine co-treated with Eicosapentaenoic Acid] results in increased expression of GSTM2 mRNA (PMID 24157545)
- [astaxanthine co-treated with Docosahexaenoic Acids] results in increased expression of HMOX1 mRNA (PMID 24157545)
- [astaxanthine co-treated with Eicosapentaenoic Acid] results in increased expression of HMOX1 mRNA (PMID 24157545)
- astaxanthine inhibits the reaction [Hydrogen Peroxide results in increased expression of HMOX1 mRNA] (PMID 33212048)
- astaxanthine inhibits the reaction [bisphenol A results in increased expression of MAP1LC3B2 mRNA] (PMID 34439521)
- astaxanthine inhibits the reaction [bisphenol A results in increased phosphorylation of MAPK1 protein] (PMID 34439521)
- astaxanthine inhibits the reaction [bisphenol A results in increased phosphorylation of MAPK3 protein] (PMID 34439521)
- [astaxanthine co-treated with Docosahexaenoic Acids] results in increased expression of NFE2L2 mRNA (PMID 24157545)
- [astaxanthine co-treated with Eicosapentaenoic Acid] results in increased expression of NFE2L2 mRNA (PMID 24157545)
- astaxanthine promotes the reaction [Hydrogen Peroxide results in increased expression of NFE2L2 mRNA] (PMID 33212048)
- [astaxanthine co-treated with Docosahexaenoic Acids] results in increased expression of NQO1 mRNA (PMID 24157545)
- [astaxanthine co-treated with Eicosapentaenoic Acid] results in increased expression of NQO1 mRNA (PMID 24157545)
- astaxanthine inhibits the reaction [Hydrogen Peroxide results in increased expression of NQO1 mRNA] (PMID 33212048)
- astaxanthine inhibits the reaction [Hydrogen Peroxide results in increased expression of PTEN mRNA] (PMID 33212048)
- astaxanthine inhibits the reaction [bisphenol A results in increased phosphorylation of RELA protein] (PMID 34439521)

Effects on cell and tissue processes:
- astaxanthine results in increased apoptotic body, in Pleural Cavity, Cell Line, Tumor (PMID 37345684)
- astaxanthine inhibits the reaction [bisphenol A results in increased apoptotic process], in Dermis, Fibroblasts, Cells, Cultured (PMID 34439521)
- astaxanthine inhibits the reaction [erastin results in increased apoptotic process], in Lens, Crystalline, Epithelial Cells, Cell Line (PMID 37648051)
- astaxanthine inhibits the reaction [Hydrogen Peroxide results in increased apoptotic process], in Adipose Tissue, Mesenchymal Stem Cells, Cells, Cultured (PMID 33212048)
- astaxanthine results in increased apoptotic process, in Pleural Cavity, Cell Line, Tumor (PMID 37345684)
- astaxanthine results in increased bleb assembly, in Pleural Cavity, Cell Line, Tumor (PMID 37345684)
- astaxanthine results in decreased cell population proliferation, in Pleural Cavity, Cell Line, Tumor (PMID 37345684)
- astaxanthine inhibits the reaction [[erastin affects cellular iron ion homeostasis] which results in increased abundance of Iron], in Lens, Crystalline, Epithelial Cells, Cell Line (PMID 37648051)
- astaxanthine inhibits the reaction [[erastin affects cellular iron ion homeostasis] which results in increased abundance of Iron], in Lens, Crystalline, Epithelial Cells, Cell Line, Mitochondria (PMID 37648051)
- astaxanthine inhibits the reaction [bisphenol A results in decreased cellular metabolic process], in Dermis, Fibroblasts, Cells, Cultured (PMID 34439521)
- astaxanthine inhibits the reaction [erastin results in decreased cellular metabolic process], in Lens, Crystalline, Epithelial Cells, Cell Line (PMID 37648051)
- astaxanthine inhibits the reaction [Hydrogen Peroxide results in decreased cellular metabolic process], in Adipose Tissue, Mesenchymal Stem Cells, Cells, Cultured (PMID 33212048)
- astaxanthine affects cell volume homeostasis, in Pleural Cavity, Cell Line, Tumor (PMID 37345684)
- astaxanthine results in increased cysteine-type peptidase activity, in Pleural Cavity, Cell Line, Tumor (PMID 37345684)
- astaxanthine results in increased detection of oxidative stress, in Pleural Cavity, Cell Line, Tumor (PMID 37345684)
- [astaxanthine results in increased detection of oxidative stress] which results in increased abundance of Reactive Oxygen Species, in Pleural Cavity, Cell Line, Tumor (PMID 37345684)
- astaxanthine inhibits the reaction [[erastin affects glutathione metabolic process] which results in decreased abundance of Glutathione], in Lens, Crystalline, Epithelial Cells, Cell Line, Intracellular Space (PMID 37648051)
- astaxanthine inhibits the reaction [[erastin results in increased lipid oxidation] which results in increased abundance of Malondialdehyde], in Lens, Crystalline, Epithelial Cells, Cell Line (PMID 37648051)
- astaxanthine inhibits the reaction [Hydrogen Peroxide results in increased mitochondrial depolarization], in Adipose Tissue, Mesenchymal Stem Cells, Cells, Cultured, Mitochondrial Membranes (PMID 33212048)
- astaxanthine inhibits the reaction [[erastin affects reactive oxygen species metabolic process] which results in increased abundance of Reactive Oxygen Species], in Lens, Crystalline, Epithelial Cells, Cell Line (PMID 37648051)
- astaxanthine inhibits the reaction [[Hydrogen Peroxide affects reactive oxygen species metabolic process] which results in increased abundance of Reactive Oxygen Species], in Adipose Tissue, Mesenchymal Stem Cells, Cells, Cultured, Intracellular Space (PMID 33212048)
- astaxanthine inhibits the reaction [erastin affects regulation of mitochondrial membrane potential], in Lens, Crystalline, Epithelial Cells, Cell Line, Mitochondria (PMID 37648051)
- astaxanthine results in increased removal of superoxide radicals, in Hep G2 Cells (PMID 24157545)
- [Docosahexaenoic Acids co-treated with astaxanthine] results in increased response to oxidative stress, in Hep G2 Cells (PMID 24157545)
- [Eicosapentaenoic Acid co-treated with astaxanthine] results in increased response to oxidative stress, in Hep G2 Cells (PMID 24157545)
